Automatic matches of the figure's words to Homo sapiens gene names (unchecked): FAS, CYP2E1, BTK, FADD, GSK3B, CTNNB1, CCND1, STAT3

Caption: Molecular mechanisms of alcohol-induced apoptosis and autophagy in hepatocytes. (A,B) Intracellular ROS is produced through the alcohol metabolism via CYP2E1 and NADPH oxidase. These induced ROS level cause hepatocyte apoptosis through AMPK, GSH, AKT, JNK/STAT3, and NF-κB pathways. (C) Alcohol consumption activates Kupffer cells to release TNF-α AND IL-1β, which then activates the Fas ligand-dependent caspase pathway to induce hepatocyte apoptosis.
Paper: Pathogenesis, Early Diagnosis, and Therapeutic Management of Alcoholic Liver Disease. Ling-Zu Kong, et al. Int J Mol Sci. 2019 Jun;20(11):2712. PMC6600448, Figure 2
Pathway figure: Molecular mechanisms of alcohol-induced apoptosis and autophagy in hepatocytes
